EC 7.6.2.1, phospholipid-translocating ATPase (SABIO-RK enzyme)
Other names: ATP phosphohydrolase (phospholipid-flipping); Mg2+-ATPase; flippase; aminophospholipid-transporting ATPase
Class: Translocases > Catalysing the translocation of other compounds > Linked to the hydrolysis of a nucleoside triphosphate

Reactions measured:
- ATP + H2O <-> ADP + Phosphate
- ATP + H2O + Dioleoyl phosphatidylserine <-> ADP + Phosphate + Dioleoyl phosphatidylserine
- ATP + H2O + Dioleoyl phosphatidylethanolamine <-> ADP + Phosphate + Dioleoyl phosphatidylethanolamine